Reaction: (6Z,9Z,12Z)-octadecatrienoyl-CoA + ACP = CoA + a gamma linolenoyl [acp]
Not balanced or not checked.

The same reaction in each source database:
- ModelSEED: gamma-Linolenoyl-CoA + ACP = CoA + a gamma linolenoyl [acp]

Names: RXN-12974.c

Source identifiers: ModelSEED rxn23284
MetaNetX MNXR176542
